Hydroflumethiazide Action Pathway
Source: PathBank, through Pathway Commons. Organism: Homo sapiens.
Genes (36): ATP1A1, ATP1A2, ATP1A3, ATP1A4, ATP1B1, ATP1B2, ATP1B3, CLCNKA, CLIC2, FXYD2, HCN4, SCN5A, SCNN1A, SCNN1B, SCNN1D, SCNN1G, SLC12A1, SLC12A3, SLC12A6, SLC14A2, SLC1A1, SLC22A2, SLC22A6, SLC38A4, SLC3A1, SLC3A2, SLC4A1, SLC6A20, SLC7A5, SLC7A6, SLC7A7, SLC7A8, SLC7A9, SNTA1, SNTB1, SNTB2
Small molecules (12): Hydroflumethiazide; L-alpha-amino acid; L-cysteine; amino acid; chloride; hydrogencarbonate; organic anion; organic cation; potassium(1+); proline; sodium(1+); urea
Pathway Commons derived these pairs by rule from the database's reactions. Any PMIDs belong to those reactions, and may not test the pair.

Binary relations derived from the pathway's reactions:
- Each of ATP1A1, ATP1A2, ATP1A3, ATP1A4, ATP1B1, ATP1B2, ATP1B3 catalyses a step that precedes the step catalysed by SCN5A, SCNN1A, SCNN1B, SCNN1D, SCNN1G [PMID 1309946, 1325650, 2430951, 2477373, 2559024, 2838329 and 51 more]; SLC12A1 [PMID 2430951, 2477373, 2559024, 2838329, 7629105, 8640224 and 17 more]; SLC12A3 [PMID 2430951, 2477373, 2559024, 2838329, 8528245, 8670281 and 16 more]; SLC12A6 [PMID 2430951, 2477373, 2559024, 2838329, 8663127, 8798450 and 20 more]; SLC1A1 [PMID 2430951, 2477373, 2559024, 2838329, 7521911, 7791878 and 22 more]; SLC38A4 [PMID 1348489, 1376926, 7534987, 8833915, 8954799, 9159180 and 12 more]; SLC3A2 [PMID 1348489, 1376926, 2430951, 2477373, 2559024, 2838329 and 31 more]; SLC6A20 [PMID 2430951, 2477373, 2559024, 2838329, 8798450, 8833915 and 16 more]; SLC7A6 [PMID 2430951, 2477373, 2559024, 2838329, 8798450, 8833915 and 16 more]; SLC7A7 [PMID 2430951, 2477373, 2559024, 2838329, 8798450, 8833915 and 19 more]; SNTA1, SNTB1, SNTB2.
- CLCNKA catalyses a step that precedes the step catalysed by SLC12A1 [PMID 1315307, 1321750, 1379744, 1664410, 1849271, 2155780 and 51 more]; SLC12A3 [PMID 1315307, 1321750, 1379744, 1664410, 1849271, 2155780 and 51 more]; SLC6A20.
- CLIC2 catalyses a step that precedes the step catalysed by SLC12A1, SLC12A3, SLC6A20.
- FXYD2 catalyses a step that precedes the step catalysed by SCN5A, SCNN1A, SCNN1B, SCNN1D, SCNN1G [PMID 1309946, 1325650, 2430951, 2477373, 2559024, 2838329 and 51 more]; SLC12A1 [PMID 2430951, 2477373, 2559024, 2838329, 7629105, 8640224 and 11 more]; SLC12A3 [PMID 2430951, 2477373, 2559024, 2838329, 8528245, 8798450 and 11 more]; SLC12A6 [PMID 2430951, 2477373, 2559024, 2838329, 8663127, 8798450 and 13 more]; SLC1A1 [PMID 2430951, 2477373, 2559024, 2838329, 7521911, 7791878 and 18 more]; SLC38A4, SNTA1, SNTB1, SNTB2; SLC3A2, SLC7A7 [PMID 2430951, 2477373, 2559024, 2838329, 8798450, 8918259 and 13 more]; SLC6A20 [PMID 2430951, 2477373, 2559024, 2838329, 8798450, 8918259 and 9 more]; SLC7A6 [PMID 2430951, 2477373, 2559024, 2838329, 8798450, 8918259 and 9 more].
- HCN4 catalyses a step that precedes the step catalysed by SCN5A, SCNN1A, SCNN1B, SCNN1D, SCNN1G, SLC12A3, SLC12A6, SLC1A1, SLC38A4, SLC3A2, SLC6A20, SLC7A6, SLC7A7, SNTA1, SNTB1, SNTB2; SLC12A1 [PMID 7629105, 8640224, 9023774, 9230439, 9355073, 9452476 and 55 more].
- Each of SCN5A, SCNN1A, SCNN1B, SCNN1D, SCNN1G catalyses a step that precedes the step catalysed by ATP1A1, ATP1A2, ATP1A3, ATP1A4, ATP1B1, ATP1B2, ATP1B3, FXYD2 [PMID 1309946, 1325650, 2430951, 2477373, 2559024, 2838329 and 51 more]; HCN4.
- SLC12A1 catalyses a step that precedes the step catalysed by ATP1A1, ATP1A2, ATP1A3, ATP1A4, ATP1B1, ATP1B2, ATP1B3 [PMID 2430951, 2477373, 2559024, 2838329, 7629105, 8640224 and 15 more]; CLCNKA [PMID 1315307, 1321750, 1379744, 1664410, 1849271, 2155780 and 49 more]; CLIC2; FXYD2 [PMID 2430951, 2477373, 2559024, 2838329, 7629105, 8640224 and 9 more]; HCN4 [PMID 7629105, 8640224, 9023774, 9230439, 9452476, 9831708 and 53 more]; SLC12A6 [PMID 7629105, 8640224, 8663127, 10187864, 10347194, 10600773 and 7 more].
- SLC12A3 catalyses a step that precedes the step catalysed by ATP1A1, ATP1A2, ATP1A3, ATP1A4, ATP1B1, ATP1B2, ATP1B3 [PMID 2430951, 2477373, 2559024, 2838329, 8528245, 8670281 and 14 more]; CLCNKA [PMID 1315307, 1321750, 1379744, 1664410, 1849271, 2155780 and 49 more]; CLIC2, HCN4; FXYD2 [PMID 2430951, 2477373, 2559024, 2838329, 8528245, 8798450 and 9 more]; SLC12A6 [PMID 8528245, 8663127, 8670281, 8812482, 10187864, 10347194 and 7 more].
- SLC12A6 catalyses a step that precedes the step catalysed by ATP1A1, ATP1A2, ATP1A3, ATP1A4, ATP1B1, ATP1B2, ATP1B3 [PMID 2430951, 2477373, 2559024, 2838329, 8663127, 8798450 and 19 more]; FXYD2 [PMID 2430951, 2477373, 2559024, 2838329, 8663127, 8798450 and 12 more]; HCN4; SLC12A1 [PMID 7629105, 8640224, 8663127, 9355073, 9585600, 10187864 and 8 more]; SLC12A3 [PMID 8528245, 8663127, 8670281, 8812482, 10187864, 10347194 and 8 more]; SLC6A20 [PMID 8663127, 10187864, 10347194, 10600773, 12657561, 12739168 and 6 more].
- SLC1A1 catalyses a step that precedes the step catalysed by ATP1A1, ATP1A2, ATP1A3, ATP1A4, ATP1B1, ATP1B2, ATP1B3 [PMID 2430951, 2477373, 2559024, 2838329, 7521911, 7791878 and 19 more]; FXYD2 [PMID 2430951, 2477373, 2559024, 2838329, 7521911, 7791878 and 15 more]; HCN4.
- SLC38A4 catalyses a step that precedes the step catalysed by ATP1A1, ATP1A2, ATP1A3, ATP1A4, ATP1B1, ATP1B2, ATP1B3 [PMID 1348489, 1376926, 7534987, 8833915, 8954799, 9159180 and 12 more]; FXYD2, HCN4.
- SLC3A2 catalyses a step that precedes the step catalysed by ATP1A1, ATP1A2, ATP1A3, ATP1A4, ATP1B1, ATP1B2, ATP1B3 [PMID 1348489, 1376926, 2430951, 2477373, 2559024, 2838329 and 27 more]; FXYD2 [PMID 2430951, 2477373, 2559024, 2838329, 8798450, 8918259 and 9 more]; HCN4.
- SLC6A20 catalyses a step that precedes the step catalysed by ATP1A1, ATP1A2, ATP1A3, ATP1A4, ATP1B1, ATP1B2, ATP1B3 [PMID 2430951, 2477373, 2559024, 2838329, 8798450, 8833915 and 15 more]; CLCNKA, CLIC2, HCN4; FXYD2 [PMID 2430951, 2477373, 2559024, 2838329, 8798450, 8918259 and 8 more]; SLC12A6 [PMID 8663127, 10187864, 10347194, 10600773, 12657561, 12739168 and 6 more].
- SLC7A6 catalyses a step that precedes the step catalysed by ATP1A1, ATP1A2, ATP1A3, ATP1A4, ATP1B1, ATP1B2, ATP1B3 [PMID 2430951, 2477373, 2559024, 2838329, 8798450, 8833915 and 16 more]; FXYD2 [PMID 2430951, 2477373, 2559024, 2838329, 8798450, 8918259 and 9 more]; HCN4.
- SLC7A7 catalyses a step that precedes the step catalysed by ATP1A1, ATP1A2, ATP1A3, ATP1A4, ATP1B1, ATP1B2, ATP1B3 [PMID 2430951, 2477373, 2559024, 2838329, 8798450, 8833915 and 15 more]; FXYD2 [PMID 2430951, 2477373, 2559024, 2838329, 8798450, 8918259 and 9 more]; HCN4.
- Each of SNTA1, SNTB1, SNTB2 catalyses a step that precedes the step catalysed by ATP1A1, ATP1A2, ATP1A3, ATP1A4, ATP1B1, ATP1B2, ATP1B3, FXYD2, HCN4.
- Each of ATP1A1, ATP1A2, ATP1A3, ATP1A4, ATP1B1, ATP1B2, ATP1B3 controls transport of the chemical sodium(1+) [PMID 2430951, 2477373, 2559024, 2838329, 8798450, 8918259 and 7 more]; potassium(1+) [PMID 2430951, 2477373, 2559024, 2838329, 8798450, 8833915 and 10 more].
- CLCNKA controls transport of the chemical chloride [PMID 1315307, 1321750, 1379744, 1664410, 1849271, 2155780 and 47 more].
- CLIC2 controls transport of the chemical chloride.
- FXYD2 controls transport of the chemical potassium(1+), sodium(1+) [PMID 2430951, 2477373, 2559024, 2838329, 8798450, 8918259 and 7 more].
- HCN4 controls transport of the chemical sodium(1+); potassium(1+) [PMID 9023774, 9230439, 9452476, 9831708, 10025409, 10219239 and 51 more].
- Each of SCN5A, SCNN1A, SCNN1B, SCNN1D, SCNN1G controls transport of the chemical sodium(1+) [PMID 1309946, 1325650, 7720699, 8626462, 8987816, 9037075 and 38 more].
- SLC12A1 controls transport of the chemical chloride, potassium(1+) [PMID 7629105, 8640224, 10617769, 12657561, 12739168]; sodium(1+) [PMID 7629105, 8640224].
- SLC12A3 controls transport of the chemical chloride [PMID 8528245, 8670281, 8812482, 12739168]; sodium(1+) [PMID 8528245, 8812482].
- SLC12A6 controls transport of the chemical chloride, potassium(1+) [PMID 8663127, 10187864, 10347194, 10600773, 12106695, 12368912 and 3 more].
- SLC14A2 controls transport of the chemical urea [PMID 2490366, 7989337, 8063771, 8559252, 8647271, 8806637 and 14 more].
- SLC1A1 controls transport of the chemical L-alpha-amino acid; sodium(1+) [PMID 7521911, 7791878, 7859077, 7914198, 9108121, 11242046 and 2 more].
- SLC22A2 controls transport of the chemical organic cation.
- SLC22A6 controls transport of the chemical Hydroflumethiazide, organic anion.
- SLC38A4 controls transport of the chemical L-alpha-amino acid, sodium(1+).
- Each of SLC3A1, SLC7A9 controls transport of the chemical L-cysteine.
- SLC3A2 controls transport of the chemical L-alpha-amino acid, amino acid; sodium(1+) [PMID 9878049, 10903140].
- SLC4A1 controls transport of the chemical hydrogencarbonate [PMID 2594752, 3015590, 7506871, 7530501, 7683425, 7923606 and 11 more].
- SLC6A20 controls transport of the chemical chloride [PMID 15632147, 18195088, 18400692, 19184091, 19657969]; proline; sodium(1+) [PMID 15632147].
- Each of SLC7A5, SLC7A8 controls transport of the chemical amino acid.
- Each of SLC7A6, SLC7A7 controls transport of the chemical L-alpha-amino acid; sodium(1+) [PMID 9878049, 10903140].
- Each of SNTA1, SNTB1, SNTB2 controls transport of the chemical sodium(1+).
- Found in complexes with one another: ATP1A1, ATP1A2, ATP1A3, ATP1A4, ATP1B1, ATP1B2, ATP1B3, FXYD2 [PMID 14681455, 18075585, 19542013, 21228272, 25772291, 35803952 and 1 more].
- Found in complexes with one another: SLC3A2, SLC7A5 [PMID 9751058, 14681455, 30867591, 33758168].
- Found in complexes with one another: SLC3A2, SLC7A6 [PMID 10903140, 11311135, 14681455, 23940088, 36830670].
- Found in complexes with one another: SLC3A2, SLC7A7 [PMID 9878049, 11311135, 14681455, 23940088, 36830670].
- Found in complexes with one another: SLC3A2, SLC7A8 [PMID 11507094, 14681455, 33758168, 36310334].
- Found in complexes with one another: SCNN1A, SCNN1B, SCNN1D, SCNN1G [PMID 7499195, 12136275, 14681455, 15821171, 16423824, 21775436 and 1 more].
- Found in complexes with one another: SLC3A1, SLC7A9 [PMID 14681455, 32494597, 32817565].